DNA polymerase subunit gamma-1 (gene POLG, UniProt P54098, HMDBP00968, locus 15q25); also called Mitochondrial DNA polymerase catalytic subunit, PolG-alpha

Organism: Homo sapiens
EC: 2.7.7.7, 3.1.11.-, 4.2.99.-
Location: Mitochondrion
General function: Involved in DNA binding
Specific function: Involved in the replication of mitochondrial DNA. Associates with mitochondrial DNA.
Domains: DNA_pol_A (PF00476)

Reactions:
Deoxynucleoside triphosphate + DNA(n) = Pyrophosphate + DNA(n + 1) (experimental data)

Associated metabolites:
Magnesium; Pyrophosphate; dCTP; Thymidine 5'-triphosphate; dGTP; Deoxyadenosine triphosphate; Phosphate

Gene Ontology:
Biological process: cell death; aging; mitochondrial DNA replication; DNA-dependent DNA replication; base-excision repair, gap-filling
Cellular component: mitochondrial inner membrane; mitochondrial nucleoid; gamma DNA polymerase complex
Component: macromolecular complex; protein complex; dna polymerase complex; gamma dna polymerase complex
Function: dna binding; nucleic acid binding; transferase activity; transferase activity, transferring phosphorus-containing groups; dna polymerase activity; dna-directed dna polymerase activity; binding; nucleotidyltransferase activity; catalytic activity
Molecular function: exonuclease activity; DNA-directed DNA polymerase activity; DNA binding; chromatin binding
Process: metabolic process; macromolecule metabolic process; cellular macromolecule metabolic process; dna metabolic process; dna replication; dna-dependent dna replication

References:
PMID 15489334, PMID 8884268, PMID 9034326, PMID 11431686, PMID 12210792, PMID 11897778, PMID 12975295, PMID 12825077, PMID 12872260, PMID 14635118, PMID 12707443, PMID 14694057, PMID 12565911, PMID 15122711, PMID 15349879, PMID 15534189, PMID 15351195, PMID 14745080, PMID 15477547, PMID 16080118, PMID 15929042, PMID 15689359, PMID 15917273, PMID 15824347, PMID 16634032, PMID 16401742, PMID 16621917, PMID 16639411, PMID 16919951, PMID 17420318, PMID 18828154, PMID 19307547